L-aspartate biosynthesis (MetaCyc pathway)

1 reaction in ModelSEED biochemistry, ordered through shared intermediates.

1. 2-Oxoglutarate + L-Aspartate <=> L-Glutamate + Oxaloacetate
  L-Aspartate:2-oxoglutarate aminotransferase, rxn00260; EC 2.6.1.1; dG'0 1.1 +/- 0.1 kcal/mol (openTECR)

Classes: L-aspartate Degradation; L-aspartate Biosynthesis; L-asparagine Degradation; L-threonine Biosynthesis; L-methionine De Novo Biosynthesis; L-isoleucine Biosynthesis; L-glutamate Degradation; ; L-methionine Biosynthesis; ; Proteinogenic Amino Acid Biosynthesis; Amino Acid Biosynthesis; Proteinogenic Amino Acid Degradation; Amino Acid Degradation; Metabolic Clusters; Generation of Precursor Metabolite and Energy; Degradation/Utilization/Assimilation

Contained in: L-aspartate degradation II; L-glutamate degradation II; L-asparagine degradation III (mammalian); superpathway of L-aspartate and L-asparagine biosynthesis; superpathway of L-threonine biosynthesis; C4 photosynthetic carbon assimilation cycle, NAD-ME type; anaerobic energy metabolism (invertebrates, cytosol); C4 photosynthetic carbon assimilation cycle, PEPCK type; partial TCA cycle (obligate autotrophs); superpathway of L-methionine biosynthesis (transsulfuration); superpathway of L-isoleucine biosynthesis I; superpathway of L-methionine biosynthesis (by sulfhydrylation)